Pathway figure: Untapped Potential of Tyrosine-based G Protein Signaling
Paper: The Untapped Potential of Tyrosine-based G Protein Signaling. Pradipta Ghosh. Pharmacol Res. ;105:99-107. PMC4775314, F3
Automatic matches of the figure's words to Homo sapiens gene names (unchecked): TLR4, STAT3, SI

Caption: A) Schematic summarizing our and others’ work on how GIV modulates several parameters, e.g., invasiveness, stemness, angiogenesis, survival, and drug resistance, all of which together constitute the tumorigenic potential of cancer cells. Each of these parameters, that can be triggered by diverse classes of oncogenic receptors, are driven more efficiently and consequently, the tumorigenic potential is highest when GIV expression is elevated and its GEF function is ‘ON’ [summarized in (, )]. GIV levels are transcriptionally upregulated in invasive cancer cells during cancer progression via the transcription factor, STAT3 ()., whereas its GEF function is turned ‘ON’ via a single phosphoevent that is triggered by CDK5 (). Because GIV serves as molecular rheostat, i.e., signaling intensity via GIV’s GEF function is closely related to the two variables, i.e., number of GIV molecules in cells and whether their GEF function is ‘ON’, it is expected that by altering both variables one can alter the tumorigenic potential of cancer cells from low to high. Thus, the pharmacologic goal to halt cancer progression is to reduce the copies of GIV (by tumor-targeted si/shRNA) and/or to selectively turn ‘OFF’ GIV’s GEF function (using small molecule inhibitors). Antagonistic pathways, such as SHP1 phosphatase () and PKCθ kinase (), which terminate tyrosine-based and G protein-based signals, respectively, may also be potentiated to accomplish a similar goal. B) Schematic summarizing our work () on how GIV regulates several parameters, e.g., proliferation, chemotaxis, survival, metalloprotease and collagen production, all of which together constitute the fibrogenic potential of myofibroblasts in response to chronic injury/inflammation. Each of these parameters, that can be triggered by diverse classes of fibrogenic receptors, are driven more efficiently and consequently, the fibrogenic potential is highest when GIV expression is elevated and its GEF function is ‘ON’. Upon chronic fibrogenic injury, GIV levels are transcriptionally upregulated and GIV’s GEF function is turned ‘ON’ in myofibroblasts. When GIV’s GEF function is ‘ON’, pro-fibrogenic (red arrows) signals are potentiated, whereas anti-fibrogenic (green arrows) signals are downregulated; the opposite occurs when GIV’s GEF function is turned ‘OFF’. Thus, the pharmacologic goal to halt and reverse fibrogenic progression is to selectively turn ‘OFF’ GIV’s GEF function (using small molecule inhibitors). C) Schematic summarizing our and others’ work (, , ) on how GIV regulates several steps of the insulin signaling cascade, e.g., receptor autophosphorylation, the recruitment and activation of IRS1, activation of the PI3K-Akt signaling pathway, exocytosis of the glucose transporter, GLUT4 and glucose uptake into skeletal muscles, all of which together constitute the metabolic insulin response. While an intact and efficient metabolic insulin response is required for physiology (i.e., insulin sensitivity), aberrant signals in response to circulating free fatty acids (among other causes) dampen such metabolic response and contribute to insulin resistance, the hallmark of type II diabetes. The metabolic insulin response is driven more efficiently and consequently, the insulin sensitivity is highest when GIV expression is elevated () and its GEF function is ‘ON’ (). Fatty acids trigger insulin resistant states by phosphoinhibiting GIV’s GEF function via the DAG→PKCθ pathway, whereas insulin sensitizers like Pioglitazone act by potentiating tyrosine phosphorylation of GIV and by reversing phosphoinhibition and restoring GIV’s GEF function. Thus, the pharmacologic goal to reverse insulin resistance and reinstate insulin sensitivity is to selectively turn ‘ON’ GIV’s GEF function (by using positive allosteric modulators of GIV’s GEF function or by using specific inhibitors of PKCθ). D) Schematic summary of plausible therapeutic strategies to regulate GIV-dependent signaling. Among the currently available options are inhibitors (shown in yellow boxes) of the various upstream factors which coordinately potentiate GIV-dependent signaling, e.g., receptor and non-receptor tyrosine kinases that trigger tyrosine phosphorylation of GIV, or STAT3 which activates GIV transcription in diseased states, or the Ser/Thr kinase CDK5 which phosphoactivates GIV’s GEF function. Although selective inhibition of GIV’s GEF function using small molecules still remains unrealized, the therapeutic relevance of GIV depletion (by si/shRNA) or targeted disruption of its GEF function using cell permeable peptides has been experimentally validated (blue boxes).
